Possible Homo sapiens genes, matched automatically to the figure's text: NEUROG1, KRIT1, AKT2, AKT3, AKT1, DYM

Caption: Model of regulation of BK channel activity by AKAP150 in diabetes. In diabetes, AKAP150 binds to Akt directly or indirectly, resulting in decreased phosphorylation levels of Akt at the Ser473 site. GSK3β is downstream of Akt. p‐GSK3β, which is the same as p‐Akt473, decreases. In addition, the GSK3β level increases in the nucleus, which damages the activity of the BK channel
Paper: Knockout of AKAP150 improves impaired BK channel‐mediated vascular dysfunction through the Akt/GSK3β signalling pathway in diabetes mellitus. Yan‐Rong Zhu, et al. J Cell Mol Med. 2020 Apr;24(8):4716-4725. PMC7176888, F6
Pathway figure: Regulation of BK channel activity by AKAP150 in diabetes
